MNXR202680: reaction in the MetaNetX namespace

Reaction: (2S)-2-hydroxyheptanenitrile = hydrogen cyanide + hexanal
Mass and charge balanced.
Compounds:
- (2S)-2-hydroxyheptanenitrile (MNXM1379847; chebi:197364), C7H13NO, charge 0, SMILES CCCCC[C@H](O)C#N
- hydrogen cyanide (MNXM727657; chebi:18407), CHN, charge 0, SMILES [H]C#N
- hexanal (MNXM8718; chebi:88528), C6H12O, charge 0, SMILES CCCCCC=O

The same reaction in each source database:
- Rhea 77527: hexanal + hydrogen cyanide = (2S)-2-hydroxyheptanenitrile
